Pathway: ethanol degradation
Organism: Pseudomonas aeruginosa (strain ATCC 15692 / DSM 22644 / CIP 104116 / JCM 14847 / LMG 12228 / 1C / PRS 101 / PAO1)

Class: Alcohol metabolism

Sub-pathway: acetate from ethanol
Member: Cytochrome c550, gene exaB (PA1983), UniProt Q9I2C5
  Location: Periplasm
  Function: Is an essential component of the ethanol oxidation system that allows P.aeruginosa to grow on ethanol as the sole carbon and energy source. Is the direct electron acceptor of the quinoprotein ethanol dehydrogenase (QEDH).
  Evidence for the pathway: experimental (PMID:10075429)
Step 1 of 2: Quinoprotein ethanol dehydrogenase, gene exaA (PA1982), UniProt Q9Z4J7, EC 1.1.2.8
  a primary alcohol + 2 Fe(III)-[cytochrome c] => an aldehyde + 2 Fe(II)-[cytochrome c] + 2 H(+) [RHEA:51020] PMID:19224199, PMID:8380982, PMID:3144289
  ethanol + 2 Fe(III)-[cytochrome c] => acetaldehyde + 2 Fe(II)-[cytochrome c] + 2 H(+) [RHEA:62200] PMID:8380982, PMID:19224199, PMID:3144289
  butan-1-ol + 2 Fe(III)-[cytochrome c] = butanal + 2 Fe(II)-[cytochrome c] + 2 H(+) [RHEA:43432] PMID:19224199, PMID:3144289
  propan-2-ol + 2 Fe(III)-[cytochrome c] = acetone + 2 Fe(II)-[cytochrome c] + 2 H(+) [RHEA:62196] PMID:19224199
  1-propanol + 2 Fe(III)-[cytochrome c] = propanal + 2 Fe(II)-[cytochrome c] + 2 H(+) [RHEA:62204] PMID:19224199
  Cofactors: pyrroloquinoline quinone, Ca(2+)
  Regulation: Inhibited by cyclopropanone ethylhemiketal. Activated by ammonia (500mM), methylamine (5mM), ethylamine (5mM), octylamine (5mM), ethanolamine (5mM) and 1-amino-2-propanol (5mM), in assays using artificial electron acceptors (PubMed:3144289). Ammonia is not needed for, nor does it stimulate, the ethanol-oxidizing activity when using the natural electron acceptor cytochrome c550 (PubMed:8380982).
  Location: Periplasm
  Function: Catalyzes the oxidation of ethanol and other primary alcohols to the corresponding aldehydes, except methanol, which is a very poor substrate. Uses a specific inducible cytochrome c550, encoded by the adjacent gene in the locus, as electron acceptor. Is a key enzyme of the carbon and energy metabolism during growth of P.aeruginosa on ethanol as the sole carbon and energy source. Is also able to use secondary alcohols as well as aminoalcohols like ethanolamine and 1-amino-2-propanol, and aldehydes as substrates.
  Evidence for the pathway: curator inference (PMID:10075429)
